Curated chemical-gene interactions, Comparative Toxicogenomics Database
Organism: organism not stated

The compound results in decreased activity of protein:
- PARP1, PARP2 (PMID 21417348)

Compound: olaparib (MeSH C531550)
